MNXR158481: Very-Long-Chain (3R)-3-Hydroxyacyl Coenzyme A Dehydratase

Reaction: 4 H(+) (MNXM1) + (2E)-henicosenoyl-CoA(4-) (MNXM744514) + H2O (WATER) = 3-Hydroxyheneicosanoyl Coenzyme A (MNXM744541)
Mass and charge balanced.
Compounds:
- H(+) (MNXM1; mnx:PROTON), H, charge 1, SMILES [H+]
- (2E)-henicosenoyl-CoA(4-) (MNXM744514; chebi:234528), C42H70N7O17P3S, charge -4, SMILES CCCCCCCCCCCCCCCCCC/C=C/C(=O)SCCNC(=O)CCNC(=O)[C@H](O)C(C)(C)COP(=O)([O-])OP(=O)([O-])OC[C@H]1O[C@@H](N2C=NC3=C2N=CN=C3N)[C@H](O)[C@@H]1OP(=O)([O-])[O-]
- H2O (WATER; mnx:WATER), H2O, charge 0, SMILES [H]O[H]
- 3-Hydroxyheneicosanoyl Coenzyme A (MNXM744541; biggM:M00778), C42H76N7O18P3S, charge 0, SMILES CCCCCCCCCCCCCCCCCCC(O)CC(=O)SCCNC(=O)CCNC(=O)[C@H](O)C(C)(C)COP(=O)(O)OP(=O)(O)OC[C@H]1O[C@@H](N2C=NC3=C2N=CN=C3N)[C@H](O)[C@@H]1OP(=O)(O)O

The same reaction in each source database:
- BiGG HMR_2265 (Very-Long-Chain (3R)-3-Hydroxyacyl Coenzyme A Dehydratase): H2O H2O + (2E)-Heneicosenoyl Coenzyme A = 3-Hydroxyheneicosanoyl Coenzyme A
- BiGG HMR_3171 (Enoyl Coenzyme A Hydratase): 3-Hydroxyheneicosanoyl Coenzyme A = H2O H2O + (2E)-Heneicosenoyl Coenzyme A
- VMH HMR_2265: 3-Hydroxyheneicosanoyl Coenzyme A => Water + (2E)-Heneicosenoyl Coenzyme A
- VMH HMR_3171: Water + (2E)-Heneicosenoyl Coenzyme A => 3-Hydroxyheneicosanoyl Coenzyme A
